Equation: a 2-acylphloroglucinol + UDP-alpha-D-glucose = a 2-acylphloroglucinol 1-O-beta-D-glucoside + UDP
Participants:
- a 2-acylphloroglucinol [2-acylphloroglucinol(1−)]: CHEBI:134386; formula C7H4O4R, charge -1; SMILES *C(=O)c1c([O-])cc(O)cc1O
- UDP-alpha-D-glucose [UDP-α-D-glucose(2−)]: CHEBI:58885; formula C15H22N2O17P2, charge -2; SMILES O=c1ccn([C@@H]2O[C@H](COP(=O)([O-])OP(=O)([O-])O[C@H]3O[C@H](CO)[C@@H](O)[C@H](O)[C@H]3O)[C@@H](O)[C@H]2O)c(=O)[nH]1
- a 2-acylphloroglucinol 1-O-beta-D-glucoside [2-acylphloroglucinol 1-O-β-D-glucoside]: CHEBI:141060; formula C13H15O9R, charge 0; SMILES *C(=O)c1c(O)cc(O)cc1O[C@@H]1O[C@H](CO)[C@@H](O)[C@H](O)[C@H]1O
- UDP [UDP(3−)]: CHEBI:58223; formula C9H11N2O12P2, charge -3; SMILES O=c1ccn([C@@H]2O[C@H](COP(=O)([O-])OP(=O)([O-])[O-])[C@@H](O)[C@H]2O)c(=O)[nH]1
Reaction SMILES (left to right): *C(=O)C1=C(O)C=C(O)C=C1[O-].O=C1C=CN([C@@H]2O[C@H](COP(=O)([O-])OP(=O)([O-])O[C@H]3O[C@H](CO)[C@@H](O)[C@H](O)[C@H]3O)[C@@H](O)[C@H]2O)C(=O)N1>>*C(=O)C1=C(O[C@@H]2O[C@H](CO)[C@@H](O)[C@H](O)[C@H]2O)C=C(O)C=C1O.O=C1C=CN([C@@H]2O[C@H](COP(=O)([O-])OP(=O)([O-])[O-])[C@@H](O)[C@H]2O)C(=O)N1
Status: approved, chemically balanced.
General form of 2 reaction(s):
- 2',4,4',6'-tetrahydroxychalcone + UDP-alpha-D-glucose = 2',4,4',6'-tetrahydroxychalcone 4'-O-beta-D-glucoside + UDP + H(+) (RHEA:34291)
- 2',3,4,4',6'-pentahydroxychalcone + UDP-alpha-D-glucose = 2',3,4,4',6'-pentahydroxychalcone 4'-O-beta-D-glucoside + UDP + H(+) (RHEA:34295)

Enzymes curated in Swiss-Prot (1 proteins, 1 organisms):
- Fragaria ananassa (Strawberry) (Fragaria chiloensis x Fragaria virginiana): UGT71K3 (P0DO49; physiological direction left-to-right; experimental; PMID:26859691)

Literature: PMID:26859691

Enzyme classification: EC 2.4.1.358, acylphloroglucinol glucosyltransferase
Cross-references: MetaCyc RXN-18606; KEGG R12160
Rhea entry RHEA:56072.
